Organism: Mus musculus

Receptors in cell-cell communication lists:
1. Agtr2 (Type-2 angiotensin II receptor): listed by Baccin 2020, Cain 2020, ConnectomeDB2025, LIANA mouse consensus, OmniPath ligrecextra, Skelly 2018; inferred from the human pair; ecm ligand; curators' verdict: not expressed; PMID 18344519
2. Kdr (Vascular endothelial growth factor receptor 2): listed by Baccin 2020, Cain 2020, ConnectomeDB2025, LIANA mouse consensus, OmniPath ligrecextra, Skelly 2018; inferred from the human pair; ecm ligand; curators' verdict: correct; PMID 12652295
3. Mmp2 (72 kDa type IV collagenase): listed by ConnectomeDB2025, Ding 2016; inferred from the human pair; PMID 10196161
4. Adam17 (Disintegrin and metalloproteinase domain-containing protein 17): listed by Ding 2016
5. Cd44 (CD44 antigen): listed by LIANA mouse consensus
6. Ddr1 (Epithelial discoidin domain-containing receptor 1): listed by LIANA mouse consensus
7. Itga7 (Integrin alpha-7): listed by ConnectomeDB2025; inferred from the human pair; PMID 23830872
8. Lrp1 (Prolow-density lipoprotein receptor-related protein 1): listed by ConnectomeDB2025; inferred from the human pair; PMID 32694578
9. Met (Hepatocyte growth factor receptor): listed by LIANA mouse consensus

Ligand: Timp3
Protein name: Metalloproteinase inhibitor 3